Nutrient-sensing mTORC1: integration of metabolic and autophagic signals
Nutrient-sensing mTORC1: integration of metabolic and autophagic signals. Valerie P. Tan, et al. J Mol Cell Cardiol. ;95:31-41. PMC4909545, F1

. mTORC1 pathway and autophagy.

Automatic matches of the figure's words to Homo sapiens gene names (unchecked): TSC2, TSC1, RHEB, DEPTOR, DAPK2, TTI1, AMBRA1, TFEB, ATG101, ATG13
